Automatic matches of the figure's words to Homo sapiens gene names (unchecked): CDK1, CDKL4, CDK5, CDKL3, CDK4, CDK3, CDKL1, CDK10, CDK11B, CDK2, CDK20, SULT1E1, CDKL2, CDK6, CDK7, CDK13, CDK16, CDK12, CDK19, EGLN2, CDK14, CDK18, DCPS, CDK8, CDK11A, CDK9, CDK17, CDKL5, CDK15

Caption: Model for the role of the Cdc28 complex in control of filamentous growth. CDKYF and CDKFF suggest two slightly different activity states of the Cdc28 complex, which mediate different downstream effects. The Hsl1-Swe1 pathway, with Elm1 as a direct or indirect positive regulator of Hsl1, is proposed as a signal transduction module that can affect the change between CDKYF and CDKFF. At least one other means of affecting the change between CDKYF and CDKFF is proposed, because diploid cells undergo filamentous growth independent of Swe1 function. The Ste MAP kinase pathway is proposed as a possible upstream signaling module that affects the Hsl1-Swe1 pathway, although evidence of a direct connection between these modules is lacking, as noted by the question mark. The dotted line indicates the existence of possible alternative means of affecting the change between the CDKYF and CDKFF activity states, which may be mediated by other transcription factors providing morphologic differentiation functions that are partially redundant with Ste12p.
Paper: Control of Saccharomyces cerevisiae Filamentous  Growth by Cyclin-Dependent Kinase Cdc28. Nicholas P. Edgington, et al. Mol Cell Biol. 1999 Feb;19(2):1369-1380. PMC116065, FIG. 8
Pathway figure: The role of the Cdc28 complex in control of filamentous growth
